Regulator: PINK1
Type: protein
Organism: Homo sapiens
Identifier: Q9BXM7
Protein name: Serine/threonine-protein kinase PINK1, mitochondrial

Targets:
PINK1 down-regulates the quantity of CYCS. PMID 20012177
PINK1 up-regulates the activity of DNM1L by phosphorylation at Ser616. PMID 32484300
PINK1 up-regulates the activity of HDAC3 by phosphorylation at Ser424. PMID 25305081
PINK1 up-regulates HTRA2 by phosphorylation at Ser142. PMID 17906618
PINK1 up-regulates the activity of LETM1 by phosphorylation at Thr192. PMID 29123128
PINK1 up-regulates the activity of MAP3K7 by phosphorylation. PMID 22643835
PINK1 up-regulates the activity of PRKN by phosphorylation at Ser65. PMID 22724072
PINK1 up-regulates PRKN by phosphorylation at Ser65. PMID 22724072
PINK1 up-regulates the activity of TP53 by phosphorylation at Ser392. PMID 29033320
PINK1 up-regulates the activity of TRAP1 by phosphorylation. PMID 28358377
PINK1 up-regulates UBA52 by phosphorylation at Ser65. PMID 24784582
PINK1 up-regulates the activity of UBC by phosphorylation at Ser65. PMID 24784582
PINK1 up-regulates Ubiquitin (protein family) by phosphorylation at Ser65. PMID 24784582
PINK1 up-regulates the activity of ZNF746 by phosphorylation at Ser613, Ser322. PMID 32169097
PINK1 down-regulates the quantity of CRLS1 by phosphorylation. PMID 24703837
PINK1 down-regulates the activity of HIF3A by phosphorylation at Thr12. PMID 27551449
PINK1 down-regulates the activity of MAPT by phosphorylation. PMID 35059394
PINK1 down-regulates the quantity of MFN2 by phosphorylation at Ser442. PMID 34275172
PINK1 down-regulates the activity of PTEN by phosphorylation at Ser179. PMID 37940999
PINK1 down-regulates the activity of RAB8A by phosphorylation at Ser111. PMID 31361120
PINK1 destabilizes RHOT1 by phosphorylation at Ser156. PMID 22078885, PMID 28973175
PINK1 destabilizes RHOT2 by phosphorylation. PMID 22078885
PINK1 down-regulates the activity of TUFM by phosphorylation at Ser219. PMID 33113344
PINK1 destabilizes ZNF746 by phosphorylation at Ser613, Ser322. PMID 28122242
PINK1 down-regulates the quantity of MFN1 by ubiquitination (indirect). PMID 20871098
PINK1 down-regulates the quantity of MFN2 by ubiquitination (indirect). PMID 20871098